# NrdR regulon

Organism: Streptomyces avermitilis MA-4680
Source: RegPrecise 3
Regulator type: Transcription factor
Regulation mode: repressor
Size: 4 genes in 2 operons
Method: comparative genomics reconstruction; positions are relative to the first gene's start codon

Regulated operons:
- nrdA-nrdB. Sites: ACACAAGATGTGGGGG at -306 (score 4.9); GCACAAGATGTATGCT at -275 (score 3.5). Genes: nrdA (SAV_3026): Ribonucleotide reductase of class Ia (aerobic), alpha subunit (EC 1.17.4.1); nrdB (SAV_3027): Ribonucleotide reductase of class Ia (aerobic), beta subunit (EC 1.17.4.1).
- nrdR-nrdJ. Sites: GCCCCACATCTAGTGG at -156 (score 5); AGCCCACAAGTTGTGG at -125 (score 3.7). Genes: nrdR (SAV_2462): Ribonucleotide reductase transcriptional regulator NrdR; nrdJ (SAV_2461): Ribonucleotide reductase of class II (coenzyme B12-dependent) (EC 1.17.4.1).

Biological process: Deoxyribonucleotide biosynthesis
Effector: Deoxyribonucleotides
Regulator family: NrdR
Regulator locus tag: SAV_2462
Regulog: NrdR - Streptomycetaceae
